D-ribose 5-phosphate biosynthesis in Methanospirillum hungatei JF-1 (strain ATCC 27890 / DSM 864 / NBRC 100397 / JF-1)

Class: Carbohydrate biosynthesis

Member: Bifunctional enzyme Fae/Hps, gene fae-hps (Mhun_1628), UniProt Q2FQ74, EC 4.2.1.147, 4.1.2.43
  5,6,7,8-tetrahydromethanopterin + formaldehyde = 5,10-methylenetetrahydromethanopterin + H2O [RHEA:24678]
  D-ribulose 5-phosphate + formaldehyde = D-arabino-hex-3-ulose 6-phosphate [RHEA:25201]
  Function: Catalyzes the condensation of formaldehyde with tetrahydromethanopterin (H(4)MPT) to 5,10-methylenetetrahydromethanopterin.
  Function: Catalyzes the reversible formation of ribulose-5-phosphate and formaldehyde from 3-hexulose-6-phosphate.
  Evidence for the pathway: by sequence model
